Pathway figure: Tracing the flow of 13C from glucose through MVA and MEP pathway for the biosynthesis of isoprene unit
Paper: Tracing the biosynthetic origin of limonoids and their functional groups through stable isotope labeling and inhibition in neem tree (Azadirachta indica) cell suspension. Thiagarayaselvam Aarthy, et al. BMC Plant Biol. 2018;18:230. PMC6186041, F5

Caption: Tracing the flow of 13C from glucose through MVA and MEP pathway for the biosynthesis of isoprene unit. The black dot representsthe 13C carbon derived from 1-13C label /1,6 -13C of D-glucose and the blue one from 2-13C label of D-glucose. Mevinolin and fosmidomycin are the inhibitors for HMGR and DXR, respectively. AACT, acetoacetyl-CoA thiolase; HMGS, 3-hydroxy-3 methyl glutaryl coenzyme A synthase; HMGR, 3-hydroxy-3-methyl glutaryl coenzyme A reductase; MK, mevalonate kinase; PMK, 5-phosphomevalonate kinase; DPMDC, diphosphomevalonate decarboxylase; IPPI, isopentenyl diphosphate isomerase; DXS,1-deoxy-D-xylulose-5-phosphate synthase; DXR, 1-deoxy-D-xylulose-5-phosphate reductoisomerase; MCT, 2-C-methyl-D-erythritol-4 phosphate cytidyltransferase; CMK, 4-(Cytidine 5′-diphospho)-2-C-methyl-D-erythritol kinase; MDS, 2-C-methyl-D-erythritol 2,4-cyclodiphosphate synthase; HDS, 4-hydroxy-3-methylbut-2-enyl diphosphate synthase; HDR, 4-hydroxy-3-methylbut-2-enyl diphosphate reductase
